Regulated operon: csfB
Species: Bacillus subtilis 168
Database: DBTBS 4.1

Genes
Genes Synonyms Direction Genome position Function COG ID
csfB yaaM + 35531..35725

 

Operon evidence: Northern blotting
Reference: BSORF

Promoters

Binding factor Regulation Location Absolute position Binding seq.(cis-element) Experimental evidence
SigF Promoter ND ND ND Decatur A & Losick R (1996): RG

Terminator

Terminator sequence Absolute position Position from stop codon Free energy [kcal/mol] Downstream of
TCATAGACCTGAAAAGGTCTTTTTTTGTACTCTT
     >>>>>    <<<<<
35725..35738
0..13
-9.8
csfB
